Pathway: trehalose biosynthesis
Organism: Salmonella choleraesuis (strain SC-B67)

Class: Glycan biosynthesis

Member: Trehalose-6-phosphate synthase, gene otsA (SCH_1935), UniProt Q57N70, EC 2.4.1.15
  D-glucose 6-phosphate + UDP-alpha-D-glucose = alpha,alpha-trehalose 6-phosphate + UDP + H(+) [RHEA:18889]
  Function: Probably involved in the osmoprotection via the biosynthesis of trehalose. Catalyzes the transfer of glucose from UDP-alpha-D-glucose (UDP-Glc) to D-glucose 6-phosphate (Glc-6-P) to form trehalose-6-phosphate. Acts with retention of the anomeric configuration of the UDP-sugar donor.
  Evidence for the pathway: by similarity
